3 malonyl-CoA + acetyl-CoA + AH2 + 2 S-adenosyl-L-methionine + H(+) = clavatol + A + 2 S-adenosyl-L-homocysteine + 3 CO2 + 4 CoA + H2O
Rhea reaction RHEA:70075

Left side:
- 3 x malonyl-CoA [malonyl-CoA(5−)]: CHEBI:57384; formula C24H33N7O19P3S, charge -5; SMILES CC(C)(COP(=O)([O-])OP(=O)([O-])OC[C@H]1O[C@@H](n2cnc3c(N)ncnc32)[C@H](O)[C@@H]1OP(=O)([O-])[O-])[C@@H](O)C(=O)NCCC(=O)NCCSC(=O)CC(=O)[O-]
- acetyl-CoA [acetyl-CoA(4−)]: CHEBI:57288; formula C23H34N7O17P3S, charge -4; SMILES CC(=O)SCCNC(=O)CCNC(=O)[C@H](O)C(C)(C)COP(=O)([O-])OP(=O)([O-])OC[C@H]1O[C@@H](n2cnc3c(N)ncnc32)[C@H](O)[C@@H]1OP(=O)([O-])[O-]
- AH2 [hydrogen donor]: CHEBI:17499; formula H2R, charge 0; SMILES [H]*[H]
- H(+) [hydron]: CHEBI:15378; formula H, charge 1; SMILES [H+]
- 2 x S-adenosyl-L-methionine [S-adenosyl-L-methionine zwitterion]: CHEBI:59789; formula C15H23N6O5S, charge 1; SMILES C[S+](CC[C@H]([NH3+])C(=O)[O-])C[C@H]1O[C@@H](n2cnc3c(N)ncnc32)[C@H](O)[C@@H]1O
Right side:
- clavatol: CHEBI:188925; formula C10H12O3, charge 0; SMILES CC(=O)c1cc(C)c(O)c(C)c1O
- A [hydrogen acceptor]: CHEBI:13193; formula R, charge 0; SMILES *
- H2O [water]: CHEBI:15377; formula H2O, charge 0; SMILES O
- 2 x S-adenosyl-L-homocysteine [S-adenosyl-L-homocysteine zwitterion]: CHEBI:57856; formula C14H20N6O5S, charge 0; SMILES Nc1ncnc2c1ncn2[C@@H]1O[C@H](CSCC[C@H]([NH3+])C(=O)[O-])[C@@H](O)[C@H]1O
- 3 x CO2 [carbon dioxide]: CHEBI:16526; formula CO2, charge 0; SMILES O=C=O
- 4 x CoA [coenzyme A(4−)]: CHEBI:57287; formula C21H32N7O16P3S, charge -4; SMILES CC(C)(COP(=O)([O-])OP(=O)([O-])OC[C@H]1O[C@@H](n2cnc3c(N)ncnc32)[C@H](O)[C@@H]1OP(=O)([O-])[O-])[C@@H](O)C(=O)NCCC(=O)NCCS
Reaction SMILES (left to right): CC(C)(COP(=O)([O-])OP(=O)([O-])OC[C@H]1O[C@@H](N2C=NC3=C2N=CN=C3N)[C@H](O)[C@@H]1OP(=O)([O-])[O-])[C@@H](O)C(=O)NCCC(=O)NCCSC(=O)CC(=O)[O-].CC(C)(COP(=O)([O-])OP(=O)([O-])OC[C@H]1O[C@@H](N2C=NC3=C2N=CN=C3N)[C@H](O)[C@@H]1OP(=O)([O-])[O-])[C@@H](O)C(=O)NCCC(=O)NCCSC(=O)CC(=O)[O-].CC(C)(COP(=O)([O-])OP(=O)([O-])OC[C@H]1O[C@@H](N2C=NC3=C2N=CN=C3N)[C@H](O)[C@@H]1OP(=O)([O-])[O-])[C@@H](O)C(=O)NCCC(=O)NCCSC(=O)CC(=O)[O-].CC(=O)SCCNC(=O)CCNC(=O)[C@H](O)C(C)(C)COP(=O)([O-])OP(=O)([O-])OC[C@H]1O[C@@H](N2C=NC3=C2N=CN=C3N)[C@H](O)[C@@H]1OP(=O)([O-])[O-].[H]*[H].C[S+](CC[C@H]([NH3+])C(=O)[O-])C[C@H]1O[C@@H](N2C=NC3=C2N=CN=C3N)[C@H](O)[C@@H]1O.C[S+](CC[C@H]([NH3+])C(=O)[O-])C[C@H]1O[C@@H](N2C=NC3=C2N=CN=C3N)[C@H](O)[C@@H]1O.[H+]>>CC(=O)C1=C(O)C(C)=C(O)C(C)=C1.*.NC1=NC=NC2=C1N=CN2[C@@H]1O[C@H](CSCC[C@H]([NH3+])C(=O)[O-])[C@@H](O)[C@H]1O.NC1=NC=NC2=C1N=CN2[C@@H]1O[C@H](CSCC[C@H]([NH3+])C(=O)[O-])[C@@H](O)[C@H]1O.O=C=O.O=C=O.O=C=O.CC(C)(COP(=O)([O-])OP(=O)([O-])OC[C@H]1O[C@@H](N2C=NC3=C2N=CN=C3N)[C@H](O)[C@@H]1OP(=O)([O-])[O-])[C@@H](O)C(=O)NCCC(=O)NCCS.CC(C)(COP(=O)([O-])OP(=O)([O-])OC[C@H]1O[C@@H](N2C=NC3=C2N=CN=C3N)[C@H](O)[C@@H]1OP(=O)([O-])[O-])[C@@H](O)C(=O)NCCC(=O)NCCS.CC(C)(COP(=O)([O-])OP(=O)([O-])OC[C@H]1O[C@@H](N2C=NC3=C2N=CN=C3N)[C@H](O)[C@@H]1OP(=O)([O-])[O-])[C@@H](O)C(=O)NCCC(=O)NCCS.CC(C)(COP(=O)([O-])OP(=O)([O-])OC[C@H]1O[C@@H](N2C=NC3=C2N=CN=C3N)[C@H](O)[C@@H]1OP(=O)([O-])[O-])[C@@H](O)C(=O)NCCC(=O)NCCS.[H]O[H]
Status: approved, chemically balanced.

Enzymes curated in Swiss-Prot (1 proteins, 1 organisms):
- Penicillium crustosum (Blue mold fungus): claF, Clavatol synthase claF (A0A481WQB6; physiological direction left-to-right; experimental; PMID:30811183)

Literature: PMID:30811183
